Androgen/estrogene/progesterone biosynthesis

Organism: multiple species (generic pathway)
Source: PANTHER Pathway P02727

Cholesterol is the origin of multitude of steroids, which are of high importance in metabolic processes. The common synthesis path starts with the partial removal of the cholesterol side chain, yielding the gestagen progesterone. Removal of the remaining side chain leads to androgens, a further aromatozation of ring A yields estrogens.
Reference: Biochemical Pathways - An atlas of Biochemistry and Molecular Biology - Gerhard Michal

Steps (the source gives no order; links and order are inferred where one step's product is used by another):

1. State transition
Inputs: Cholesterol + Acyl-CoA
Outputs: Cholesterol ester + CoA-SH
Catalyst: Cholesterol acyltransferase
Where:
  Cholesterol acyltransferase: family of Homo sapiens SOAT1, SOAT2; Canis lupus familiaris SOAT1; Macaca mulatta SOAT1, SOAT2; Mus musculus Soat1, Soat2; Pan troglodytes SOAT2, SOAT1; Plasmodium falciparum 3D7 PF3D7_0322300; Rattus norvegicus Soat2, Soat1
Leads to: step 2

2. State transition
Inputs: Cholesterol ester + H2O
Outputs: Cholesterol + fatty acid
Catalyst: Cholesterol esterase
Where:
  Cholesterol esterase: family of Homo sapiens LIPA; Macaca mulatta LIPA; Pan troglodytes LIPA; Rattus norvegicus Lipa
Leads to: step 1, step 14, step 3

3. State transition
Inputs: O2 + Cholesterol + NADPH+H+
Outputs: H2O + 22beta-hydroxycholesterol + NADP+
Catalyst: Cholesterol monooxygenase
Leads to: step 4

4. State transition
Inputs: O2 + 22beta-hydroxycholesterol + NADPH+H+
Outputs: H2O + 20alpha/22beta dihydroxycholesterol + NADP+
Catalyst: Cholesterol monooxygenase
Leads to: step 5

5. State transition
Inputs: O2 + 20alpha/22beta dihydroxycholesterol + NADPH+H+
Outputs: H2O + Isocaproic aldehyde + NADP+ + Pregnenolone
Catalyst: Cholesterol monooxygenase
Leads to: step 6, step 9

6. State transition
Inputs: Pregnenolone
Outputs: Progesterone + NADPH+H+
Catalyst: Steroid Delta-isomerase | 3beta-hydroxy-Delta5-steroid dehydrogenase
Leads to: step 8, step 7

7. State transition
Inputs: Progesterone
Outputs: NADP+ + Pregnenolone
Catalyst: 3beta-hydroxy-Delta5-steroid dehydrogenase | Steroid Delta-isomerase
Leads to: step 6, step 9

8. State transition
Inputs: O2 + Progesterone + NADPH+H+
Outputs: H2O + NADP+ + 17alpha-hydroxy-progesterone
Catalyst: Steroid 17alpha-monooxygenase
Leads to: step 12, step 11

9. State transition
Inputs: O2 + NADPH+H+ + Pregnenolone
Outputs: H2O + NADP+ + 17alpha-hydroxy-prognenolone
Catalyst: Steroid 17alpha-monooxygenase
Leads to: step 13, step 10

10. State transition
Inputs: 17alpha-hydroxy-prognenolone
Outputs: NADPH+H+ + 17alpha-hydroxy-progesterone
Catalyst: 3beta-hydroxy-Delta5-steroid dehydrogenase | Steroid Delta-isomerase
Leads to: step 12, step 11

11. State transition
Inputs: 17alpha-hydroxy-progesterone
Outputs: NADP+ + 17alpha-hydroxy-prognenolone
Catalyst: Steroid Delta-isomerase | 3beta-hydroxy-Delta5-steroid dehydrogenase
Leads to: step 13, step 10

12. State transition
Inputs: O2 + NADPH+H+ + 17alpha-hydroxy-progesterone
Outputs: H2O + NADP+ + 4-Androstene-3/17-dione
Catalyst: Hydroxyprogesterone aldolase
Leads to: step 20, step 18, step 17

13. State transition
Inputs: O2 + NADPH+H+ + 17alpha-hydroxy-prognenolone
Outputs: H2O + NADP+ + Dehydroepiandro-sterone
Catalyst: Hydroxyprogesterone aldolase

14. State transition
Inputs: Cholesterol
Outputs: 7alpha/20alpha-dihydroxy-cholesterol
Leads to: step 15

15. Dissociation
Inputs: 7alpha/20alpha-dihydroxy-cholesterol
Outputs: 2-Methyl heptanone + Dehydroepiandro-sterone

16. State transition
Inputs: Dehydroepiandro-sterone
Outputs: NADPH+H+ + 4-Androstene-3/17-dione
Catalyst: Steroid Delta-isomerase | 3beta-hydroxy-Delta5-steroid dehydrogenase
Leads to: step 20, step 18, step 17

17. State transition
Inputs: NADPH+H+ + 4-Androstene-3/17-dione
Outputs: NADP+ + Testosterone
Catalyst: 3beta-Hydroxysteroid dehydrogenase
Where:
  3beta-Hydroxysteroid dehydrogenase: family of Bos taurus HSD3B1; Mus musculus Hsd3b4, Hsd3b3, Hsd3b6, Hsd3b2, Hsd3b5
Leads to: step 23, step 24

18. State transition
Inputs: O2 + NADPH+H+ + 4-Androstene-3/17-dione
Outputs: H2O + NADP+ + 19-hydroxyandrost-4-ene-3/17-dione
Catalyst: Steroid 19-hydroxylase | Aromatase
Where:
  Aromatase: family of Homo sapiens CYP19A1; Gallus gallus CYP19A1; Mus musculus Cyp19a1; Rattus norvegicus Cyp19a1
Leads to: step 19

19. State transition
Inputs: O2 + 19-hydroxyandrost-4-ene-3/17-dione + NADPH+H+
Outputs: H2O + NADP+ + Estrone
Catalyst: Aromatase
Leads to: step 28, step 27

20. State transition
Inputs: 4-Androstene-3/17-dione
Outputs: NADP+ + Dehydroepiandro-sterone
Catalyst: Steroid Delta-isomerase | 3beta-hydroxy-Delta5-steroid dehydrogenase

21. State transition
Inputs: Dehydroepiandro-sterone + NADPH+H+
Outputs: NADP+ + 3beta/17beta-Dihydroxy-5-androstene
Catalyst: 3beta-Hydroxysteroid dehydrogenase
Leads to: step 22

22. State transition
Inputs: 3beta/17beta-Dihydroxy-5-androstene
Outputs: NADPH+H+ + Testosterone
Catalyst: Steroid Delta-isomerase | 3beta-hydroxy-Delta5-steroid dehydrogenase
Leads to: step 23, step 24

23. State transition
Inputs: Testosterone
Outputs: NADP+ + 3beta/17beta-Dihydroxy-5-androstene
Catalyst: 3beta-hydroxy-Delta5-steroid dehydrogenase | Steroid Delta-isomerase
Leads to: step 22

24. State transition
Inputs: O2 + NADPH+H+ + Testosterone
Outputs: H2O + 19-hydroxy-testosterone + NADP+
Catalyst: Steroid 19-hydroxylase | Aromatase
Leads to: step 25

25. State transition
Inputs: O2 + 19-hydroxy-testosterone + NADPH+H+
Outputs: H2O + NADP+ + Estradiol-17beta
Catalyst: Aromatase
Leads to: step 26

26. State transition
Inputs: Estradiol-17beta
Outputs: NADPH+H+ + Estrone
Catalyst: Estradiol 17beta-dehydrogenase | 3beta-Hydroxysteroid dehydrogenase
Where:
  Estradiol 17beta-dehydrogenase: family of Homo sapiens HSD17B3, HSD17B2, HSD17B7, HSD17B1, HSD17B6; Macaca mulatta HSD17B3; Mus musculus Hsd17b7, Hsd17b1, Hsd17b2, Hsd17b6; Pan troglodytes HSD17B3; Rattus norvegicus Hsd17b2, Hsd17b7, Hsd17b6, Hsd17b1
Leads to: step 28, step 27

27. State transition
Inputs: Estrone
Outputs: NADP+ + Estradiol-17beta
Catalyst: 3beta-Hydroxysteroid dehydrogenase | Estradiol 17beta-dehydrogenase
Leads to: step 26

28. State transition
Inputs: O2 + NADPH+H+ + Estrone
Outputs: H2O + NADP+ + 16alpha-hydroxyestrone
Catalyst: Steroid 16alpha-hydroxylase
Leads to: step 31

29. State transition
Inputs: O2 + Dehydroepiandro-sterone + NADPH+H+
Outputs: H2O + 16alpha-hydroxydehydro-epiandrosterone + NADP+
Catalyst: Steroid 16alpha-hydroxylase
Leads to: step 30

30. State transition
Inputs: 16alpha-hydroxydehydro-epiandrosterone
Outputs: 16alpha-hydroxyestrone
Catalyst: Aromatase
Leads to: step 31

31. State transition
Inputs: NADPH+H+ + 16alpha-hydroxyestrone
Outputs: Estriol + NADP+
Catalyst: Estradiol 17beta-dehydrogenase

32. State transition
Inputs: H2O + Dihydroepiandro-sterone sulfate
Outputs: H2SO4 + Dehydroepiandro-sterone
Catalyst: Sterylsulfatase

Participating genes (9): CYP19A1, HSD17B1, HSD17B2, HSD17B3, HSD17B6, HSD17B7, LIPA, SOAT1, SOAT2